Target: UMOD
Organism: Homo sapiens
Identifier: P07911
Protein name: Uromodulin

Regulation collected from pathway and interaction resources:
- HNF1B (Hepatocyte nuclear factor 1-beta) induces transcription of UMOD [GEREDB, SIGNOR, TRRUST, DoRothEA confidence D; PMID 18846391]

Intercellular roles and location: cell surface, ecm, extracellular, intracellular, peripheral, plasma membrane, receptor, secreted, transmembrane